Vmn1r217 (MGI:MGI:2159677)
GO-CAM causal activity model. Organism: Mus musculus.

Annotated activities:
- Vmn1r217 acts causally upstream of or within response to pheromone [sequence similarity: PMID 11802169]
- Vmn1r217 has pheromone binding [sequence similarity: PMID 11802169]
- Vmn1r217 has pheromone receptor activity [sequence similarity: PMID 11802169]
Other statements:
- Vmn1r217 (located in plasma membrane) [sequence similarity: PMID 11802169]